Kinase inhibitor screen identifies signaling pathways regulating mucosal growth during otitis media
A kinase inhibitor screen identifies signaling pathways regulating mucosal growth during otitis media. Julia Noel, et al. PLoS One. 2020;15(8):e0235634. PMC7410257, F7

A schematic diagram of signaling pathways identified by the screen as influencing the growth of the ME mucosa in culture. The relevant inhibitors for each pathway are indicated.

Candidate Homo sapiens genes, from OCR of the figure and alias matching: EGFR, GRB2, JAK3, HRAS, LCK, MTOR, LAT2, TNF, JUN, FOS, SRF
